# Ascovirus DNA-directed RNA polymerase II
KEGG ortholog K26622

[Functional classification]
- KEGG Orthology (KO) > Not Included in Pathway or Brite > Unclassified: genetic information processing > Viral proteins
